Organism: Homo sapiens
Source: UniProt keyword, keyword

Members (2441):
2, ABRA, ABT1, ACAD8, ACSS2, ACTL6A, ACTL6B, ACTR5, ACTR6, ACTR8, ACTRT1, ADIRF, ADNP, ADNP2, AEBP1, AEBP2, AFF3, AFF4, AGO1, AGO2, AHDC1, AHR, AHRR, AIRE, AJUBA, AKAP8, AKAP8L, AKIRIN2, AKNA, ALKBH1, ALKBH4, ALX1, ALX3, ALX4, AMBRA1, ANP32A, APBB1, APEX1, AR, ARGFX, ARGLU1, ARHGAP22, ARHGAP35, ARID1A, ARID1B, ARID2, ARID3A, ARID3B, ARID3C, ARID4A
ARID4B, ARID5A, ARID5B, ARNT, ARNT2, ARRB1, ARX, ASCC1, ASCC2, ASCL1, ASCL3, ASCL4, ASCL5, ASF1A, ASF1B, ASH1L, ASH2L, ASXL1, ASXL2, ASXL3, ATAD2, ATF1, ATF2, ATF3, ATF4, ATF5, ATF6, ATF6B, ATF7, ATF7IP, ATF7IP2, ATMIN, ATN1, ATOH1, ATOH7, ATOH8, ATP1B4, ATRX, ATXN1, ATXN1L, ATXN3, ATXN3L, ATXN7, ATXN7L3, AUTS2, BACH1, BACH2, BAHD1, BANP, BARHL1
BARHL2, BARX1, BARX2, BATF, BATF2, BATF3, BAZ1A, BAZ1B, BAZ2A, BAZ2B, BBX, BCAS3, BCL11A, BCL11B, BCL3, BCL6, BCL9L, BCLAF1, BCOR, BCORL1, BDP1, BEND3, BEND5, BEND6, BHLHA15, BHLHA9, BHLHE22, BHLHE23, BHLHE40, BHLHE41, BIRC2, BIRC5, BMAL1, BMAL2, BMI1, BNC1, BNC2, BPTF, BRCA1, BRD2, BRD3, BRD4, BRD7, BRD8, BRD9, BRDT, BRF1, BRF2, BRMS1, BRMS1L
BRPF1, BRWD1, BSX, BTBD18, BTF3, BTG2, BTK, BUD23, BUD31, BZW1, C1D, C1QBP, CALCOCO1, CAMTA1, CAMTA2, CAND2, CARF, CARM1, CASP8AP2, CASZ1, CAVIN1, CAVIN4, CBFA2T2, CBFA2T3, CBX2, CBX3, CBX4, CBX6, CBX7, CBX8, CC2D1A, CC2D1B, CCAR1, CCAR2, CCDC59, CCDC85B, CCNC, CCND1, CCND3, CCNH, CCNK, CCNL1, CCNL2, CCNT1, CCNT2, CDC5L, CDC73, CDCA7, CDCA7L, CDK2AP1
CDK7, CDK8, CDK9, CDKN2A, CDX1, CDX2, CDX4, CDYL, CEBPA, CEBPB, CEBPD, CEBPE, CEBPG, CEBPZ, CENPU, CGGBP1, CHCHD2, CHCHD3, CHD1, CHD2, CHD3, CHD4, CHD5, CHD6, CHD7, CHD8, CHD9, CHEK2, CHMP1A, CHTOP, CHURC1, CIART, CIC, CIDEA, CIDEC, CIITA, CIPC, CIR1, CITED1, CITED2, CITED4, CLOCK, CNBP, CNOT1, CNOT10, CNOT11, CNOT2, CNOT3, CNOT6, CNOT6L
CNOT7, CNOT8, CNOT9, COMMD1, COMMD10, COMMD2, COMMD3, COMMD4, COMMD5, COMMD6, COMMD7, COMMD8, COMMD9, COPRS, CPHXL, CPNE1, CRCP, CREB1, CREB3, CREB3L1, CREB3L2, CREB3L3, CREB3L4, CREB5, CREBBP, CREBL2, CREBRF, CREBZF, CREM, CRTC1, CRTC2, CRTC3, CRX, CRY1, CRY2, CSNK2A1, CSNK2A2, CSRNP1, CSRNP2, CSRNP3, CSRP3, CTBP1, CTBP2, CTCF, CTCFL, CTNNB1, CTNND1, CTNND2, CTR9, CUX1
CUX2, CXXC1, CXXC5, DACH1, DACH2, DAPK3, DAXX, DBP, DCAF1, DCANP1, DDIT3, DDX1, DDX11, DDX17, DDX21, DDX3X, DDX5, DDX54, DEAF1, DEDD, DEDD2, DENND4A, DEPDC1, DHX36, DHX9, DLX1, DLX2, DLX3, DLX5, DMAP1, DMBX1, DMRT1, DMRT2, DMRT3, DMRTA1, DMRTB1, DMRTC1, DMRTC2, DMTF1, DNAJC17, DNAJC2, DNMT1, DNTTIP1, DNTTIP2, DPF1, DPF2, DPF3, DPPA2, DPPA4, DPRX
DPY30, DR1, DRAP1, DRGX, DUX1, DUX4, DUX4L2, DUX4L3, DUX4L4, DUX4L5, DUX4L6, DUX4L7, DUX4L9, DUXA, DYNLL1, DYRK1A, E2F1, E2F2, E2F3, E2F4, E2F5, E2F6, E2F7, E2F8, E4F1, EAF1, EAF2, EBF1, EBF2, EBF3, EBF4, ECD, EDF1, EDRF1, EED, EEF1A1, EEF1D, EFCAB6, EGR1, EGR2, EGR3, EGR4, EHF, EID1, EID2, EID2B, EID3, EIF2AK2, ELF1, ELF2
ELF3, ELF4, ELF5, ELK1, ELK3, ELK4, ELL, ELL2, ELL3, ELOA, ELOA2, ELOB, ELOC, EMSY, ENO1, ENY2, EOMES, EP300, EPAS1, EPC1, EPC2, ERBB2, ERBB4, ERCC2, ERCC3, ERCC6, ERF, ERFL, ERG, ERN1, ERN2, ESF1, ESR1, ESR2, ESRRA, ESRRB, ESRRG, ESX1, ETS1, ETS2, ETV1, ETV3, ETV3L, ETV4, ETV6, ETV7, EWSR1, EYA1, EYA2, EYA3
EYA4, EZH1, EZH2, FAM120B, FAM170A, FASLG, FERD3L, FEV, FEZF1, FEZF2, FGFR1, FHIT, FHL2, FHL3, FIGLA, FIZ1, FLI1, FLII, FLYWCH1, FOSL2, FOXA1, FOXA2, FOXA3, FOXB1, FOXB2, FOXC1, FOXC2, FOXD1, FOXD2, FOXD3, FOXD4, FOXD4L1, FOXD4L4, FOXD4L5, FOXD4L6, FOXE1, FOXE3, FOXF1, FOXF2, FOXG1, FOXH1, FOXI1, FOXI2, FOXI3, FOXJ1, FOXJ2, FOXJ3, FOXK1, FOXK2, FOXL1
FOXL2, FOXL3, FOXM1, FOXN1, FOXN2, FOXN3, FOXN4, FOXO1, FOXO3, FOXO3B, FOXO4, FOXO6, FOXP1, FOXP2, FOXP3, FOXP4, FOXQ1, FOXR1, FOXR2, FOXS1, FRYL, FSBP, FSTL3, FUBP1, FUBP3, FUNDC2, GABPA, GABPB1, GABPB2, GATA1, GATA2, GATA3, GATA4, GATA5, GATA6, GATAD2A, GATAD2B, GBX1, GBX2, GCM1, GCM2, GFI1, GFI1B, GLI1, GLI2, GLI3, GLIS1, GLIS2, GLIS3, GMEB1
GMEB2, GON4L, GPATCH3, GPBP1, GPBP1L1, GPS2, GRHL1, GRHL2, GRHL3, GSDMD, GSX1, GSX2, GTF2A1, GTF2A1L, GTF2A2, GTF2B, GTF2E1, GTF2E2, GTF2F1, GTF2F2, GTF2H1, GTF2H2, GTF2H2C, GTF2H3, GTF2H4, GTF2H5, GTF2I, GTF2IRD1, GTF2IRD2, GTF2IRD2B, GTF3A, GTF3C1, GTF3C2, GTF3C3, GTF3C4, GTF3C5, GTF3C6, GZF1, H1-9P, HABP4, HACE1, HAND1, HAND2, HBP1, HDAC1, HDAC11, HDAC2, HDAC3, HDAC4, HDAC5
HDAC6, HDAC7, HDAC8, HDAC9, HDGF, HEATR1, HELLS, HELT, HELZ2, HES1, HES2, HES3, HES4, HES5, HES6, HES7, HESX1, HEXIM1, HEXIM2, HEY1, HEY2, HEYL, HHEX, HIC1, HIC2, HIF1A, HIF1AN, HIF3A, HINFP, HINT1, HIP1, HIPK1, HIPK2, HIPK3, HIRA, HIVEP1, HIVEP2, HIVEP3, HLF, HLTF, HLX, HMBOX1, HMG20A, HMG20B, HMGA1, HMGA2, HMGB2, HMGB3, HMGN5, HMX1
HMX2, HMX3, HNF1A, HNF1B, HNF4A, HNF4G, HNRNPD, HNRNPDL, HNRNPK, HNRNPU, HNRNPUL1, HOMEZ, HOPX, HOXA1, HOXA10, HOXA11, HOXA13, HOXA2, HOXA3, HOXA4, HOXA5, HOXA6, HOXA7, HOXA9, HOXB1, HOXB13, HOXB2, HOXB3, HOXB4, HOXB5, HOXB6, HOXB7, HOXB8, HOXB9, HOXC10, HOXC11, HOXC12, HOXC13, HOXC4, HOXC5, HOXC6, HOXC8, HOXC9, HOXD1, HOXD10, HOXD11, HOXD12, HOXD13, HOXD3, HOXD4
HOXD8, HOXD9, HR, HSF1, HSF2, HSF4, HSF5, HSFX2, HSFX3, HSFX4, HSFY2, HSPA8, HTATSF1, ICE1, ICE2, ID1, ID2, ID3, ID4, IER5, IFI16, IFI27, IFT57, IGHMBP2, IKBKG, IKZF1, IKZF2, IKZF3, IKZF4, IKZF5, IL16, IL33, ILF2, ILF3, ING2, ING3, ING5, INO80B, INO80C, INO80D, INO80E, INSM1, INSM2, IRAK1BP1, IRF1, IRF2, IRF2BP1, IRF2BP2, IRF3, IRF4
IRF5, IRF6, IRF7, IRF8, IRF9, IRX3, IRX5, ISL1, ISX, ITGB1BP1, ITGB3BP, IWS1, JADE1, JARID2, JAZF1, JDP2, JMJD1C, JMJD6, JPH2, JUN, JUNB, JUND, KANK1, KANK2, KAT2A, KAT2B, KAT5, KAT6A, KAT6B, KAT7, KAT8, KCNIP3, KCTD1, KCTD19, KDM1A, KDM1B, KDM2A, KDM2B, KDM3A, KDM3B, KDM4A, KDM4B, KDM4C, KDM4D, KDM4E, KDM4F, KDM5A, KDM5B, KDM5C, KDM5D
KDM7A, KDM8, KHDRBS1, KHDRBS2, KHDRBS3, KHSRP, KLF1, KLF10, KLF11, KLF12, KLF13, KLF14, KLF15, KLF16, KLF17, KLF2, KLF3, KLF4, KLF5, KLF6, KLF7, KLF8, KLF9, KLHL31, KMT2A, KMT2B, KMT2C, KMT2D, KMT2E, KMT5A, KMT5B, KMT5C, L3MBTL1, L3MBTL2, L3MBTL3, L3MBTL4, LARP7, LBH, LBX1, LBX2, LCOR, LCORL, LEF1, LEO1, LHX1, LHX2, LHX3, LHX4, LHX5, LHX6
LHX8, LIMD1, LIN54, LINC-PINT, LITAF, LMCD1, LMO3, LMO4, LMX1A, LMX1B, LOXL2, LPIN1, LPIN2, LPXN, LRIF1, LRPPRC, LRRFIP1, LTF, LYAR, LYL1, MACC1, MAD2L2, MAF, MAF1, MAFA, MAFB, MAFF, MAFG, MAFIP, MAFK, MAGEA1, MAGEA2B, MAGEL2, MAK, MAML1, MAML2, MAML3, MAMLD1, MAMSTR, MAP2K6, MAP3K7, MAP3K9, MAPK1, MAPK11, MAPK12, MAPK13, MAPK14, MAX, MAZ, MBD1
MBD2, MBD3, MBD3L1, MBD3L3, MBD3L4, MBTD1, MCIDAS, MCRS1, MCTS1, MDFIC, MEAF6, MECOM, MECP2, MED1, MED10, MED11, MED12, MED12L, MED13, MED13L, MED14, MED15, MED16, MED17, MED18, MED19, MED20, MED21, MED22, MED23, MED24, MED25, MED26, MED27, MED28, MED29, MED30, MED31, MED4, MED6, MED7, MED8, MED9, MEF2A, MEF2B, MEF2C, MEF2D, MEIOSIN, MEIS1, MEIS2
MEN1, MEOX1, MEOX2, MESP1, MESP2, MGA, MIDEAS, MIER1, MIER2, MIER3, MITF, MIXL1, MLLT1, MLLT10, MLLT3, MLX, MLXIP, MLXIPL, MMS19, MN1, MNAT1, MNDA, MNT, MNX1, MORF4L1, MORF4L2, MOV10, MPHOSPH8, MRGBP, MRTFA, MRTFB, MSC, MSGN1, MSL3, MSL3B, MSX1, MSX2, MT-RNR1, MTA1, MTERF1, MTERF2, MTERF3, MTF1, MTPAP, MTRES1, MXD1, MXD3, MXD4, MXI1, MYB
MYBBP1A, MYBL1, MYBL2, MYC, MYCBP, MYCN, MYEF2, MYF5, MYNN, MYOCD, MYOD1, MYOG, MYPOP, MYRF, MYSM1, MYT1, MYT1L, MZF1, NAA15, NAB1, NAB2, NACA, NACC1, NACC2, NANOG, NANOGP1, NANOGP8, NAT14, NCOA1, NCOA2, NCOA3, NCOA4, NCOA5, NCOA6, NCOA7, NCOR1, NCOR2, NDN, NELFA, NELFB, NELFCD, NELFE, NEUROD1, NEUROD2, NEUROD4, NEUROD6, NEUROG1, NEUROG2, NEUROG3, NEXMIF
NFAT5, NFATC1, NFATC2, NFATC3, NFATC4, NFE2, NFE2L1, NFE2L2, NFE2L3, NFE4, NFIA, NFIB, NFIC, NFIL3, NFILZ, NFIX, NFKB1, NFKB2, NFKBIZ, NFRKB, NFX1, NFYA, NFYB, NFYC, NHLH1, NHLH2, NIPBL, NKAP, NKAPL, NKRF, NKX2-1, NKX2-2, NKX2-3, NKX2-6, NKX3-1, NKX3-2, NKX6-1, NKX6-3, NLK, NLRP3, NME2, NOBOX, NOC2L, NOL11, NONO, NOTCH1, NOTCH2, NOTCH3, NOTCH4, NOTO
NPAS1, NPAS2, NPAS3, NPAS4, NPAT, NR0B1, NR0B2, NR1D1, NR1D2, NR1H2, NR1H3, NR1H4, NR1I2, NR1I3, NR2C1, NR2C2, NR2E1, NR2E3, NR2F1, NR2F2, NR2F6, NR3C1, NR3C2, NR4A1, NR4A2, NR4A3, NR5A1, NR5A2, NR6A1, NRBF2, NRF1, NRIP1, NRIP2, NRL, NSD1, NSD2, NSD3, NUPR1, NUPR2, OLIG1, OLIG2, OLIG3, ONECUT1, ONECUT2, ONECUT3, OSR1, OTP, OVOL1, OVOL2, OVOL3
PA2G4, PADI4, PAF1, PAGE4, PAGR1, PARP1, PARP14, PARP15, PATZ1, PAWR, PAX1, PAX2, PAX3, PAX4, PAX5, PAX6, PAX7, PAX8, PAX9, PAXBP1, PAXIP1, PBRM1, PBX1, PBX2, PBX3, PBX4, PCBD1, PCGF1, PCGF2, PCGF3, PCGF5, PCGF6, PDPK1, PDX1, PELP1, PER1, PER2, PER3, PERM1, PGR, PHB2, PHF1, PHF10, PHF11, PHF12, PHF19, PHF2, PHF20, PHF21A, PHF5A
PHF6, PHF8, PHOX2A, PHOX2B, PIAS1, PIAS2, PIAS3, PIAS4, PIH1D1, PIR, PITHD1, PITX1, PITX3, PKN1, PKN2, PKNOX1, PLAG1, PLAGL1, PLAGL2, PMF1, PML, PNN, PNRC1, PNRC2, POLR1A, POLR1B, POLR1C, POLR1D, POLR1E, POLR1F, POLR1G, POLR1H, POLR2A, POLR2B, POLR2C, POLR2D, POLR2E, POLR2F, POLR2G, POLR2H, POLR2I, POLR2J, POLR2J2, POLR2J3, POLR2K, POLR2L, POLR2M, POLR3A, POLR3B, POLR3C
POLR3D, POLR3E, POLR3F, POLR3G, POLR3H, POLR3K, POLRMT, POU1F1, POU2AF1, POU2AF2, POU2AF3, POU2F1, POU2F2, POU2F3, POU3F1, POU3F2, POU3F3, POU3F4, POU4F1, POU4F2, POU4F3, POU5F1, POU5F1B, POU5F2, POU6F1, POU6F2, PPARA, PPARD, PPARG, PPARGC1A, PPARGC1B, PPHLN1, PPP1R13L, PPP1R8, PPRC1, PQBP1, PRAME, PRDM1, PRDM10, PRDM11, PRDM12, PRDM13, PRDM14, PRDM15, PRDM16, PRDM2, PRDM4, PRDM5, PRDM6, PRDM8
PRDM9, PREB, PRIM1, PRIMPOL, PRKAA1, PRKAA2, PRKCB, PRKN, PRMT5, PRMT6, PRMT7, PROX1, PROX2, PRR13, PSIP1, PSPC1, PTF1A, PTOV1, PTPN14, PTPRN, PUF60, PURA, PURB, PWP1, PWWP2A, PWWP2B, QRICH1, RAD21, RALY, RARA, RARB, RARG, RASL11A, RAX, RAX2, RB1, RB1CC1, RBAK, RBBP4, RBBP5, RBBP7, RBL1, RBL2, RBM14, RBM15B, RBM23, RBM39, RBMX, RBPJ, RBPJL
RBPMS, RCBTB1, RCOR1, RCOR2, RCOR3, REL, RELA, RELB, RERE, REST, RFC1, RFX1, RFX2, RFX3, RFX4, RFX5, RFX6, RFX7, RFX8, RFXANK, RGS12, RHOXF1, RING1, RIOX1, RIOX2, RIPPLY1, RIPPLY3, RLF, RLIM, RNF10, RNF14, RNF2, RNF4, RORA, RORB, RORC, RPAP1, RPAP2, RPRD1B, RPS3, RREB1, RRN3, RRP1B, RRP8, RSC1A1, RSF1, RTF1, RTRAF, RUNX1, RUNX1T1
RUNX2, RUNX3, RUVBL1, RUVBL2, RXRA, RXRB, RXRG, RYBP, SAFB, SAFB2, SALL1, SALL2, SALL3, SALL4, SAMD11, SAMD4B, SAP130, SAP18, SAP25, SAP30, SAP30BP, SAP30L, SARNP, SARS1, SATB1, SATB2, SBNO2, SCAF4, SCAF8, SCAI, SCMH1, SCML1, SCML2, SCML4, SCRT1, SCRT2, SCX, SCYL1, SEBOX, SEC14L2, SERTAD1, SERTAD2, SERTAD3, SETD1A, SETD1B, SETD2, SETD5, SETD7, SETDB1, SETSIP
SF1, SFMBT1, SFPQ, SFR1, SFSWAP, SGF29, SHOX, SIM1, SIM2, SIN3A, SIN3B, SIRT1, SIRT2, SIRT7, SIX1, SIX3, SIX4, SIX5, SKIC8, SKOR1, SKOR2, SLC2A4RG, SLC30A9, SLIRP, SLTM, SMAD1, SMAD2, SMAD3, SMAD4, SMAD5, SMAD6, SMAD7, SMAD9, SMARCA1, SMARCA2, SMARCA4, SMARCB1, SMARCC1, SMARCC2, SMARCD2, SMARCD3, SMCR8, SMYD1, SMYD2, SNAI2, SNAI3, SNAPC1, SNAPC2, SNAPC3, SNAPC4
SNAPC5, SND1, SNF8, SNW1, SOHLH1, SOHLH2, SOX1, SOX10, SOX11, SOX12, SOX13, SOX14, SOX15, SOX17, SOX18, SOX2, SOX21, SOX3, SOX30, SOX4, SOX5, SOX6, SOX7, SOX8, SOX9, SP1, SP100, SP110, SP2, SP3, SP4, SP5, SP6, SP7, SP8, SP9, SPATA24, SPDEF, SPEN, SPI1, SPIB, SPIC, SPINDOC, SPTY2D1, SPZ1, SRA1, SRCAP, SREBF1, SREBF2, SRF
SRFBP1, SRRT, SRY, SS18, SS18L1, SSBP3, SSRP1, SSX1, SSX2, SSX3, SSX4, SSX5, SSX6P, SSX7, SSX8P, SSX9P, ST18, STAT1, STAT2, STAT3, STAT4, STAT5A, STAT5B, STAT6, STOX1, STRA8, SUB1, SUDS3, SUPT16H, SUPT3H, SUPT4H1, SUPT5H, SUPT6H, SUPT7L, SUV39H1, SUV39H2, SUZ12, TADA1, TADA2A, TADA2B, TADA3, TAF1, TAF10, TAF11, TAF12, TAF13, TAF1A, TAF1B, TAF1C, TAF1D
TAF1L, TAF2, TAF3, TAF4, TAF4B, TAF5, TAF5L, TAF6, TAF6L, TAF7, TAF7L, TAF8, TAF9, TAF9B, TAL1, TAL2, TARDBP, TASOR, TBL1X, TBL1XR1, TBL1Y, TBP, TBPL1, TBPL2, TBR1, TBX1, TBX10, TBX15, TBX18, TBX19, TBX2, TBX20, TBX21, TBX22, TBX3, TBX4, TBX5, TBX6, TBXT, TCEA1, TCEA2, TCEA3, TCEAL1, TCEAL2, TCEAL3, TCEAL4, TCEAL5, TCEAL6, TCEAL7, TCEAL8
TCEAL9, TCERG1, TCF12, TCF15, TCF19, TCF20, TCF21, TCF24, TCF25, TCF3, TCF4, TCF7, TCF7L1, TCF7L2, TCFL5, TCP10L, TDG, TEAD1, TEAD2, TEAD3, TEAD4, TEF, TEFM, TENM1, TENM2, TERF2IP, TET1, TEX13A, TFAM, TFAP2A, TFAP2B, TFAP2C, TFAP2D, TFAP2E, TFAP4, TFB1M, TFB2M, TFCP2, TFCP2L1, TFDP1, TFDP2, TFDP3, TFE3, TFEB, TFEC, TFPT, TGIF1, TGIF2, TGIF2LX, TGIF2LY
TGS1, THAP1, THAP11, THAP5, THAP7, THOC1, THRA, THRAP3, THRB, THRSP, TIMELESS, TLE1, TLE2, TLE3, TLE4, TLE5, TLE6, TLX2, TMEM18, TMF1, TNIP2, TOX, TOX2, TOX3, TOX4, TP53, TP53BP1, TP53INP1, TP53INP2, TP63, TP73, TPRX1, TPRX2, TPRXL, TRAF7, TRAPPC2, TRAPPC2B, TRERF1, TRIB3, TRIM22, TRIM24, TRIM27, TRIM28, TRIM33, TRIM37, TRIP4, TRIP6, TRNP1, TRPS1, TRRAP
TSC22D1, TSC22D4, TSHZ1, TSHZ2, TSHZ3, TSPYL2, TTF1, TTF2, TTLL5, TWIST1, TWIST2, TXK, TXLNG, TXN, TXNIP, UBE2L3, UBP1, UBTF, UCHL5, UHRF1, UIMC1, UNCX, URI1, USF1, USF2, USP16, USP21, USP22, UTF1, UTP15, UTP4, UXT, VAX1, VAX2, VDR, VEZF1, VGLL1, VGLL2, VGLL3, VGLL4, VIPAS39, VOPP1, VPS25, VPS36, VPS72, VRTN, VSX1, VSX2, WAC, WASL
WDR43, WDR5, WDR75, WDR82, WT1, WTIP, WWC1, WWC2, WWC3, WWTR1, XAB2, XBP1, XPC, XRCC5, XRCC6, XRN2, YAF2, YAP1, YBX1, YBX3, YEATS4, YLPM1, YY1, YY1AP1, YY2, ZBED1, ZBED2, ZBED4, ZBED6, ZBTB1, ZBTB10, ZBTB11, ZBTB12, ZBTB14, ZBTB16, ZBTB17, ZBTB18, ZBTB2, ZBTB20, ZBTB21, ZBTB22, ZBTB24, ZBTB25, ZBTB26, ZBTB3, ZBTB32, ZBTB33, ZBTB34, ZBTB37, ZBTB38
ZBTB39, ZBTB4, ZBTB40, ZBTB41, ZBTB42, ZBTB43, ZBTB44, ZBTB45, ZBTB46, ZBTB47, ZBTB48, ZBTB49, ZBTB5, ZBTB6, ZBTB7A, ZBTB7B, ZBTB8A, ZBTB8B, ZBTB9, ZC3H12A, ZC3H4, ZC3H8, ZCCHC12, ZCCHC9, ZEB1, ZEB2, ZFAT, ZFHX2, ZFHX3, ZFHX4, ZFP1, ZFP14, ZFP2, ZFP28, ZFP3, ZFP30, ZFP37, ZFP41, ZFP42, ZFP57, ZFP62, ZFP64, ZFP69, ZFP69B, ZFP82, ZFP90, ZFP92, ZFPM1, ZFPM2, ZFX
ZFY, ZGLP1, ZGPAT, ZHX1, ZHX2, ZHX3, ZIC1, ZIC2, ZIC3, ZIK1, ZIM2, ZIM3, ZKSCAN1, ZKSCAN2, ZKSCAN3, ZKSCAN4, ZKSCAN5, ZKSCAN7, ZKSCAN8, ZMIZ1, ZMIZ2, ZMYM2, ZMYM5, ZMYND11, ZMYND15, ZMYND8, ZNF10, ZNF100, ZNF101, ZNF107, ZNF112, ZNF114, ZNF117, ZNF12, ZNF121, ZNF124, ZNF131, ZNF132, ZNF133, ZNF134, ZNF135, ZNF136, ZNF137P, ZNF138, ZNF14, ZNF140, ZNF141, ZNF142, ZNF143, ZNF148
ZNF154, ZNF155, ZNF157, ZNF16, ZNF160, ZNF165, ZNF169, ZNF17, ZNF174, ZNF175, ZNF177, ZNF18, ZNF180, ZNF181, ZNF182, ZNF184, ZNF189, ZNF19, ZNF195, ZNF197, ZNF2, ZNF20, ZNF200, ZNF202, ZNF205, ZNF208, ZNF211, ZNF212, ZNF213, ZNF214, ZNF215, ZNF217, ZNF219, ZNF22, ZNF221, ZNF222, ZNF223, ZNF224, ZNF225, ZNF226, ZNF227, ZNF229, ZNF23, ZNF230, ZNF232, ZNF233, ZNF234, ZNF235, ZNF236, ZNF239
ZNF24, ZNF248, ZNF25, ZNF250, ZNF251, ZNF253, ZNF254, ZNF256, ZNF257, ZNF26, ZNF260, ZNF263, ZNF264, ZNF266, ZNF267, ZNF268, ZNF273, ZNF274, ZNF275, ZNF276, ZNF277, ZNF28, ZNF280A, ZNF280B, ZNF280C, ZNF280D, ZNF281, ZNF282, ZNF283, ZNF284, ZNF285, ZNF286A, ZNF286B, ZNF287, ZNF292, ZNF296, ZNF3, ZNF30, ZNF300, ZNF302, ZNF304, ZNF311, ZNF316, ZNF317, ZNF318, ZNF319, ZNF32, ZNF320, ZNF322, ZNF324
ZNF324B, ZNF326, ZNF329, ZNF331, ZNF333, ZNF334, ZNF335, ZNF337, ZNF33A, ZNF33B, ZNF34, ZNF341, ZNF343, ZNF345, ZNF347, ZNF35, ZNF350, ZNF354A, ZNF354B, ZNF354C, ZNF355P, ZNF358, ZNF362, ZNF366, ZNF367, ZNF37A, ZNF382, ZNF383, ZNF384, ZNF385A, ZNF391, ZNF394, ZNF395, ZNF396, ZNF397, ZNF398, ZNF404, ZNF407, ZNF408, ZNF41, ZNF410, ZNF414, ZNF415, ZNF416, ZNF417, ZNF418, ZNF419, ZNF420, ZNF423, ZNF425
ZNF426, ZNF429, ZNF43, ZNF430, ZNF431, ZNF432, ZNF433, ZNF436, ZNF438, ZNF439, ZNF44, ZNF440, ZNF441, ZNF442, ZNF443, ZNF444, ZNF445, ZNF446, ZNF449, ZNF45, ZNF451, ZNF454, ZNF460, ZNF461, ZNF462, ZNF467, ZNF468, ZNF469, ZNF470, ZNF471, ZNF479, ZNF48, ZNF480, ZNF483, ZNF484, ZNF485, ZNF486, ZNF487, ZNF488, ZNF490, ZNF491, ZNF492, ZNF493, ZNF496, ZNF497, ZNF500, ZNF501, ZNF502, ZNF503, ZNF506
ZNF507, ZNF510, ZNF511, ZNF512, ZNF512B, ZNF513, ZNF514, ZNF516, ZNF517, ZNF518A, ZNF518B, ZNF519, ZNF521, ZNF524, ZNF525, ZNF526, ZNF527, ZNF528, ZNF529, ZNF530, ZNF532, ZNF534, ZNF536, ZNF540, ZNF541, ZNF542P, ZNF543, ZNF544, ZNF546, ZNF547, ZNF548, ZNF549, ZNF550, ZNF551, ZNF552, ZNF554, ZNF555, ZNF556, ZNF557, ZNF558, ZNF559, ZNF560, ZNF561, ZNF562, ZNF563, ZNF564, ZNF565, ZNF566, ZNF567, ZNF568
ZNF569, ZNF57, ZNF570, ZNF571, ZNF572, ZNF573, ZNF574, ZNF575, ZNF576, ZNF577, ZNF578, ZNF579, ZNF580, ZNF581, ZNF582, ZNF583, ZNF584, ZNF585A, ZNF585B, ZNF586, ZNF587, ZNF592, ZNF593, ZNF594, ZNF595, ZNF596, ZNF597, ZNF599, ZNF600, ZNF605, ZNF606, ZNF607, ZNF608, ZNF609, ZNF610, ZNF611, ZNF613, ZNF614, ZNF615, ZNF616, ZNF618, ZNF619, ZNF620, ZNF621, ZNF623, ZNF624, ZNF625, ZNF626, ZNF627, ZNF628
ZNF629, ZNF630, ZNF638, ZNF639, ZNF641, ZNF644, ZNF646, ZNF648, ZNF649, ZNF652, ZNF653, ZNF654, ZNF655, ZNF658, ZNF658B, ZNF66, ZNF660, ZNF662, ZNF664, ZNF665, ZNF667, ZNF668, ZNF669, ZNF670, ZNF671, ZNF672, ZNF674, ZNF675, ZNF676, ZNF677, ZNF678, ZNF679, ZNF680, ZNF681, ZNF682, ZNF683, ZNF684, ZNF687, ZNF688, ZNF689, ZNF69, ZNF692, ZNF696, ZNF697, ZNF699, ZNF7, ZNF70, ZNF700, ZNF701, ZNF702P
ZNF703, ZNF704, ZNF705A, ZNF705B, ZNF705D, ZNF705EP, ZNF705G, ZNF707, ZNF708, ZNF709, ZNF71, ZNF710, ZNF711, ZNF713, ZNF714, ZNF716, ZNF717, ZNF718, ZNF721, ZNF722, ZNF723, ZNF724, ZNF726, ZNF727, ZNF729, ZNF730, ZNF732, ZNF735, ZNF736, ZNF737, ZNF738, ZNF74, ZNF740, ZNF746, ZNF749, ZNF750, ZNF75A, ZNF75CP, ZNF75D, ZNF76, ZNF761, ZNF763, ZNF764, ZNF765, ZNF766, ZNF768, ZNF77, ZNF770, ZNF771, ZNF772
ZNF773, ZNF774, ZNF775, ZNF776, ZNF777, ZNF778, ZNF780A, ZNF780B, ZNF781, ZNF782, ZNF783, ZNF784, ZNF785, ZNF786, ZNF787, ZNF789, ZNF79, ZNF790, ZNF791, ZNF792, ZNF793, ZNF799, ZNF8, ZNF80, ZNF800, ZNF805, ZNF808, ZNF81, ZNF813, ZNF816, ZNF818P, ZNF821, ZNF823, ZNF826P, ZNF827, ZNF829, ZNF83, ZNF835, ZNF836, ZNF837, ZNF84, ZNF840P, ZNF841, ZNF844, ZNF845, ZNF846, ZNF85, ZNF850, ZNF860, ZNF862
ZNF865, ZNF875, ZNF876P, ZNF878, ZNF879, ZNF883, ZNF888, ZNF891, ZNF90, ZNF91, ZNF92, ZNF93, ZNF98, ZNF99, ZSCAN1, ZSCAN10, ZSCAN12, ZSCAN16, ZSCAN18, ZSCAN2, ZSCAN20, ZSCAN21, ZSCAN22, ZSCAN23, ZSCAN25, ZSCAN26, ZSCAN29, ZSCAN30, ZSCAN31, ZSCAN32, ZSCAN4, ZSCAN5A, ZSCAN5B, ZSCAN5C, ZSCAN5DP, ZSCAN9, ZXDA, ZXDB, ZXDC, ZZEF1, ZZZ3

Category: Transcription